Kinase: MET (MET proto-oncogene, receptor tyrosine kinase)
Organism: Homo sapiens
Source: PhosphoSitePlus kinase-substrate dataset
Notation: residue and position, then seven residues on each side, with modifiable residues in lower case

Substrates (12):
- FIS1 (fission, mitochondrial 1): Y38 sKSTQFEyAWCLVRS in Fis1_TPR_N (in vivo and in vitro)
- GSK3B (glycogen synthase kinase 3 beta): Y56 DRPQEVSyTDTKVIG in Pkinase (in vivo and in vitro)
- INSR (insulin receptor): Y1185 FGMTRDIyEtDyyRk in PK_Tyr_Ser-Thr (in vivo and in vitro)
- IQGAP1 (IQ motif containing GTPase activating protein 1): Y1510 LVkLQQtyAALNskA in RasGAP_C (in vivo and in vitro)
- IRS1 (insulin receptor substrate 1): Y612 tLHtDDGyMPMsPGV (in vivo and in vitro); Y896 EPKsPGEyVNIEFGS (in vivo and in vitro)
- MET (MET proto-oncogene, receptor tyrosine kinase): Y1234 RDMyDkEyysVHNkt in PK_Tyr_Ser-Thr (in vitro, rat kinase); Y1235 DMyDkEyysVHNktG in PK_Tyr_Ser-Thr (in vitro, rat kinase); Y1349 stFIGEHyVHVNAty (in vitro); Y1365 NVKCVAPyPsLLssE (in vitro); Y1230 FGLARDMyDkEyysV in PK_Tyr_Ser-Thr (in vitro); Y1356 yVHVNAtyVNVKCVA (in vitro); Y1234 RDMyDkEyysVHNkt in PK_Tyr_Ser-Thr (in vivo and in vitro); Y1235 DMyDkEyysVHNktG in PK_Tyr_Ser-Thr (in vivo and in vitro)
- MST1R (macrophage stimulating 1 receptor): Y1353 SALLGDHyVQLPATy (in vivo); Y1360 yVQLPATyMNLGPST (in vivo); Y1238 RDILDREyysVQQHR in PK_Tyr_Ser-Thr (in vivo); Y1239 DILDREyysVQQHRH in PK_Tyr_Ser-Thr (in vivo)
- PARP1 (poly(ADP-ribose) polymerase 1): Y907 MVSKSANyCHTSQGD in PARP (in vivo and in vitro)
- PBK (PDZ binding kinase): Y74 NPICNDHyRsVyQkR in Pkinase (in vivo and in vitro)
- PTK2 (protein tyrosine kinase 2): Y925 DRsNDkVyENVtGLV in Focal_AT (in vivo and in vitro); Y577 yMEDstyyKAsKGKL in PK_Tyr_Ser-Thr (in vivo and in vitro); Y407 IIDEEDtytMPSTRD (in vivo and in vitro); Y5 ___MAAAyLDPNLNH (in vivo and in vitro); Y397 sVsEtDDyAEIIDEE (in vivo and in vitro); Y861 PIGNQHIyQPVGKPD (in vivo and in vitro); Y194 ALEKKSNyEVLEkDV in FERM_M (in vivo and in vitro); Y576 RyMEDstyyKAsKGK in PK_Tyr_Ser-Thr (in vivo and in vitro)
- RHOA (ras homolog family member A): Y42 VPTVFENyVADIEVD in Ras (in vivo and in vitro)
- SHC1 (SHC adaptor protein 1): Y427 ELFDDPsyVNVQNLD (in vivo)
